Reaction: Beta-L-Rhamnosides (MNXM491984) + H2O (WATER) = beta-L-rhamnose (MNXM5074) + a non rhamnosylated rhamnosyl acceptor (MNXM8945)
Not balanced or not checked.

The same reaction in each source database:
- ModelSEED: H2O + Beta-L-Rhamnosides = beta-L-Rhamnose + Non-Rhamonsylated-Rhamnosyl-Acceptors

Names: beta-L-rhamnosidase
EC numbers: 3.2.1.43 (beta-L-rhamnosidase)
Source identifiers: ModelSEED rxn46105
MetaNetX MNXR186690
